Pathway figure: Schematic diagram showing pathways of EET-mediated improved left ventricular function
Paper: Role of B-type natriuretic peptide in epoxyeicosatrienoic acid-mediated improved post-ischaemic recovery of heart contractile function. Ketul R. Chaudhary, et al. Cardiovasc Res. 2009 Jul 15;83(2):362-370. PMC2701722, F6
Text mining of the figure suggests these Homo sapiens genes: PIK3CG, AKT1, PIK3R3, PIK3R6, PIK3CA, AKT3, AKT2, PIK3R4, GSK3B, PIK3R5, PIK3CB, PIK3CD

Caption: Schematic diagram showing pathways of EET-mediated improved left ventricular function. We propose that the enhanced post-ischaemic functional recovery attributed to EETs is mediated through two different signalling pathways—PI3K/Akt and BNP/NPR-A signalling. First, EETs can activate the PI3K/Akt pathway which will inactivate GSK-3β. Or second, EETs can activate the BNP/NPR-A pathway, which in turn can either activate Akt independent of PI3K, or activate PKCε.
